Reaction catalysed:
- (S)-muconolactone = cis,cis-muconate + H(+)
Rhea reactions: (S)-muconolactone = cis,cis-muconate + H(+) (RHEA:30031)
Cofactors recorded on its proteins: Mn(2+) (5)
Pathways recorded on its proteins:
- Aromatic compound metabolism; beta-ketoadipate pathway; 5-oxo-4,5-dihydro-2-furylacetate from catechol (5)

Swiss-Prot proteins (6 in 5 organisms):
- Acinetobacter baylyi (strain ATCC 33305 / BD413 / ADP1): catB (Q43931)
- Acinetobacter lwoffii: catB1 (O33946), catB2 (O33949)
- Cutaneotrichosporon cutaneum (Yeast) (Trichosporon cutaneum): P46057
- Pseudomonas putida (Arthrobacter siderocapsulatus): catB (P08310)
- Rhodococcus opacus (Nocardia opaca): catB (P95608)

This is EC 5.5.1.1, muconate cycloisomerase.
Other names: cis,cis-muconate lactonizing enzyme I; muconate cycloisomerase I; muconate lactonizing enzyme
Class: Isomerases (EC 5.-.-.-) > Intramolecular lyases (EC 5.5.-.-) > Intramolecular lyases (EC 5.5.1.-)
Comments:
- Also acts, in the reverse reaction, on 3-methyl-cis,cis-muconate and, very slowly, on cis,trans-muconate.
- Not identical with EC 5.5.1.7 or EC 5.5.1.11.
